Organism: Homo sapiens
Assembly: Homotrimer

Components:
COL25A1 (Collagen alpha-1(XXV) chain, UniProt Q9BXS0-3), 3 copies

Evidence: biological system reconstruction evidence based on inference from background scientific knowledge used in manual assertion (ECO:0005547)
References: PMID 1916105, PMID 17876790

Complex: Collagen type XXV trimer, variant 3
Complex Portal accession: CPX-391
Also called: Type XXV collagen

Type II orientated transmembrane collagen. Inhibits fibrillization of beta amyloid peptide during the elongation phase. Has also been shown to assemble amyloid fibrils into protease-resistant aggregates. Binds heparin.

Properties: Triple-helices consisting of about 1000 amino acids per chain forming a coiled coil structure. Each polypeptide forms a left-handed helix in which every third residue, glycine, comes into the centre of the superhelix.

Gene Ontology: extracellular matrix structural constituent (GO:0005201); collagen type XXV trimer (GO:1990327); heparin binding (GO:0008201); beta-amyloid binding (GO:0001540)